EC 1.14.14.175: ferruginol synthase (BRENDA)
Synonyms: CYP76AH1, Cyp76AH22, Cyp76AH23, CYP76AH24, CYP76AH4, EC 1.14.13.190, FS1, FS2, miltiradiene oxidase, miltiradiene,NADPH:oxygen oxidoreductase (ferruginol forming)
MetaCyc pathways: carnosate bioynthesis

Protein in Salvia miltiorrhiza: CYP76AH1 (S4UX02) [Ma 2016, Scheler 2016, Guo 2013]
Natural substrates and products in Salvia miltiorrhiza: abieta-8,11,13-triene + [reduced NADPH-hemoprotein reductase] + O2 -> ferruginol + [oxidized NADPH-hemoprotein reductase] + H2O [Ma 2016]; abieta-8,11,13-triene + [reduced NADPH-hemoprotein reductase] + O2 -> abieta-8,11,13-trien-12-ol + [oxidized NADPH-hemoprotein reductase] + H2O [Guo 2013]; CYP76AH1, catalyzes a four-electron oxidation cascade on miltiradiene to produce ferruginol both in vitro and in vivo [Guo 2013]
Substrates and products in Salvia miltiorrhiza: abieta-8,11,13-triene + [reduced NADPH-hemoprotein reductase] + O2 -> ferruginol + [oxidized NADPH-hemoprotein reductase] + H2O (i.e. miltiradiene) [Ma 2016]; abieta-8,11,13-triene + [reduced NADPH-hemoprotein reductase] + O2 -> ferruginol + [oxidized NADPH-hemoprotein reductase] + H2O [Scheler 2016]
Cofactors in Salvia miltiorrhiza: cytochrome P-450 [Ma 2016]; NADPH [Ma 2016]; cytochrome P450 [Scheler 2016]
KM in Salvia miltiorrhiza: 0.013 mM for abieta-8,11,13-triene (pH 7.5, 28°C) [Guo 2013]
kcat in Salvia miltiorrhiza: 4.4 s-1 for abieta-8,11,13-triene (pH 7.5, 28°C) [Guo 2013]
Function in Salvia miltiorrhiza: metabolism (the enzyme catalyzes the first committed step in the biosynthesis of tanshinones, pathay overview) [Ma 2016]; physiological function (CYP76AH1 catalyzes the conversion of the carbon skeleton miltiradiene into the intermediate ferruginol, which is involved in the biosynthesis of tanshinones, the chief bioactive ingredients of Salvia miltiorrhiza) [Ma 2016]
Localisation in Salvia miltiorrhiza: microsome [Guo 2013]
Source tissue in Salvia miltiorrhiza: hairy root [Ma 2016]; rhizome [Guo 2013]
Variants in Salvia miltiorrhiza: RNAi-mediated silencing of CYP76AH1 in hairy roots, construction of a CYP76AH1 RNAi system for hairy roots using transformation via Agrobacterium rhizogenes strain C58C1. Metabolic analysis of RNAi-AH1 hairy root lines shows a significantly increased accumulation of miltiradiene and decreased concentration of ferruginol compared to the control lines. The content of tanshinones decreases significantly after silencing of CYP76AH1 [Ma 2016]; D301E/N303S/V479F (mutation leads to a second oxidation of product to give 11-hydroxyferruginol, i.e. reaction of EC 1.14.14.60) [Scheler 2016]
Cloning in Salvia miltiorrhiza: expression in Saccharomyces cerevisiae [Scheler 2016, Guo 2013]
Application in Salvia miltiorrhiza: synthesis (establishment of miltiradiene production in Saccharomyces cerevisiae. Incorporation of CYP76AH1 and phyto-CYP reductase genes lead to heterologous production of ferruginol at 10.5 mg/l) [Guo 2013]
Names used in Salvia miltiorrhiza: CYP76AH1 [Ma 2016, Scheler 2016, Guo 2013]

Protein in Salvia rosmarinus: studied in [Zi 2013, Scheler 2016]; CYP76AH22 (A0A0C5Q4Y6), A0A0C5QEW3 (CYP76AH22 (A0A0C5Q4Y6): isoform FS1; A0A0C5QEW3: isoform FS2) [Bozic 2015]
Natural substrates and products in Salvia rosmarinus: abieta-8,11,13-triene + O2 -> ferruginol + H2O (abieta-8,11,13-triene is formed spontaneously from miltiradiene. This reaction may be catalyzed by a not yet identified enzyme) [Zi 2013]
Substrates and products in Salvia rosmarinus: abieta-8,11,13-triene + [reduced NADPH-hemoprotein reductase] + O2 -> ferruginol + [oxidized NADPH-hemoprotein reductase] + H2O (enzymes carry out not a single but two successive oxidations leading to 11-hydroxyferruginol from abieta-8,11,13-triene, i.e. reactions of EC 1.14.14.175 and 1.14.14.60) [Scheler 2016]; abieta-8,11,13-triene + [reduced NADPH-hemoprotein reductase] + O2 -> ferruginol + [oxidized NADPH-hemoprotein reductase] + H2O [Bozic 2015]
Cofactors in Salvia rosmarinus: cytochrome P450 [Scheler 2016]
KM in Salvia rosmarinus: 0.025 mM for abieta-8,11,13-triene (pH and temperature not specified in the publication) [Zi 2013]
Function in Salvia rosmarinus: physiological function (transient expression in Nicothiana benthamiana leads to synthese of ferruginol in leaf) [Bozic 2015]
Cloning in Salvia rosmarinus: expressed in Escherichia coli [Zi 2013]; expression in Saccharomyces cerevisiae [Bozic 2015]
Names used in Salvia rosmarinus: CYP76AH4 [Zi 2013]; Cyp76AH22 [Scheler 2016]; Cyp76AH23 [Scheler 2016]; CYP76AH24 [Scheler 2016]; FS1 [Bozic 2015]; FS2 [Bozic 2015]

Protein in Salvia fruticosa: studied in [Scheler 2016]; CYP76AH24 (A0A0C5QRZ2) [Bozic 2015]
Substrates and products in Salvia fruticosa: abieta-8,11,13-triene + [reduced NADPH-hemoprotein reductase] + O2 -> ferruginol + [oxidized NADPH-hemoprotein reductase] + H2O (enzymes carry out not a single but two successive oxidations leading to 11-hydroxyferruginol from abieta-8,11,13-triene, i.e. reactions of EC 1.14.14.175 and 1.14.14.60) [Scheler 2016]; abieta-8,11,13-triene + [reduced NADPH-hemoprotein reductase] + O2 -> ferruginol + [oxidized NADPH-hemoprotein reductase] + H2O [Bozic 2015]
Cofactors in Salvia fruticosa: cytochrome P450 [Scheler 2016]
Function in Salvia fruticosa: physiological function (transient expression in Nicothiana benthamiana leads to synthese of ferruginol in leaf) [Bozic 2015]
Cloning in Salvia fruticosa: expression in Saccharomyces cerevisiae [Bozic 2015]
Names used in Salvia fruticosa: Cyp76AH22 [Scheler 2016]; Cyp76AH23 [Scheler 2016]; CYP76AH24 [Scheler 2016]

Protein in Salvia pomifera: studied in [Ignea 2016]
Substrates and products in Salvia pomifera: abieta-8,11,13-triene + [reduced NADPH-hemoprotein reductase] + O2 -> ferruginol + [oxidized NADPH-hemoprotein reductase] + H2O (enzyme catalyzes two successive oxidations leading to 11-hydroxyferruginol from abieta-8,11,13-triene, i.e. reactions of EC 1.14.14.175 and 1.14.14.60) [Ignea 2016]; miltiradiene + [reduced NADPH-hemoprotein reductase] + O2 -> 11-oxomiltiradiene + [oxidized NADPH-hemoprotein reductase] + H2O [Ignea 2016]
Names used in Salvia pomifera: CYP76AH24 [Ignea 2016]

References:
[Zi 2013] Zi, J.; Peters, R.J. Characterization of CYP76AH4 clarifies phenolic diterpenoid biosynthesis in the Lamiaceae (2013), Org. Biomol. Chem., 11, 7650-7652.
[Ma 2016] Ma, Y.; Ma, X.H.; Meng, F.Y.; Zhan, Z.L.; Guo, J.; Huang, L.Q. RNA interference targeting CYP76AH1 in hairy roots of Salvia miltiorrhiza reveals its key role in the biosynthetic pathway of tanshinones (2016), Biochem. Biophys. Res. Commun., 477, 155-160 .
[Scheler 2016] Scheler, U.; Brandt, W.; Porzel, A.; Rothe, K.; Manzano, D.; Bozic, D.; Papaefthimiou, D.; Balcke, G.; Henning, A.; Lohse, S.; Marillonnet, S.; Kanellis, A.; Ferrer, A.; Tissier, A. Elucidation of the biosynthesis of carnosic acid and its reconstitution in yeast (2016), Nat. Commun., 7, 12942 .
[Ignea 2016] Ignea, C.; Athanasakoglou, A.; Ioannou, E.; Georgantea, P.; Trikka, F.A.; Loupassaki, S.; Roussis, V.; Makris, A.M.; Kampranis, S.C. Carnosic acid biosynthesis elucidated by a synthetic biology platform (2016), Proc. Natl. Acad. Sci. USA, 113, 3681-3686 .
[Bozic 2015] Bozic, D.; Papaefthimiou, D.; Brueckner, K.; de Vos, R.C.; Tsoleridis, C.A.; Katsarou, D.; Papanikolaou, A.; Pateraki, I.; Chatzopoulou, F.M.; Dimitriadou, E.; Kostas, S.; Manzano, D.; Scheler, U.; Ferrer, A.; Tissier, A.; Makris, A.M.; Kampranis, S.C.; Kanellis, A.K. Towards elucidating carnosic acid biosynthesis in Lamiaceae Functional characterization of the three first steps of the pathway in Salvia fruticosa and Rosmarinus officinalis (2015), PLoS ONE, 10, e0124106 .
[Guo 2013] Guo, J.; Zhou, Y.J.; Hillwig, M.L.; Shen, Y.; Yang, L.; Wang, Y.; Zhang, X.; Liu, W.; Peters, R.J.; Chen, X.; Zhao, Z.K.; Huang, L. CYP76AH1 catalyzes turnover of miltiradiene in tanshinones biosynthesis and enables heterologous production of ferruginol in yeasts (2013), Proc. Natl. Acad. Sci. USA, 110, 12108-12113 .